Cadherin-2 (gene CDH2, UniProt P19022, HMDBP07518, locus 18q11.2); also called CD325 antigen, CDw325, N-cadherin, Neural cadherin

Organism: Homo sapiens
Location: Cell membrane; Single-pass type I membrane protein
General function: Involved in alpha-catenin binding
Specific function: Cadherins are calcium dependent cell adhesion proteins. They preferentially interact with themselves in a homophilic manner in connecting cells; cadherins may thus contribute to the sorting of heterogeneous cell types. CDH2 may be involved in neuronal recognition mechanism
Domains: Cadherin (PF00028), Cadherin_C (PF01049), Cadherin_pro (PF08758)

Associated metabolites
Calcium

Gene Ontology
Component: cell part; membrane; membrane part; intrinsic to membrane; integral to membrane; plasma membrane
Function: ion binding; cation binding; metal ion binding; binding; calcium ion binding
Process: cellular process; cell adhesion; cell-cell adhesion; homophilic cell adhesion

References
PMID 19159218, PMID 15489334, PMID 16212419, PMID 16007225, PMID 2216790, PMID 1500442, PMID 2384753, PMID 7959764